A compound

[Properties]
Formula: C23H43N5O12
Exact mass: 581.2908
Mol weight: 581.6138

The compound described above: N3'-Acetylapramycin
KEGG compound C02856

[Cross-references]
PubChem: 5794
ChEBI: 144407
NIKKAJI: J2.740.539H
